Pathway figure: FGF19 working model
Paper: Intestine-derived fibroblast growth factor 19 alleviates lipopolysaccharide-induced liver injury by regulating bile acid homeostasis and directly improving oxidative stress. Xiaomeng Tang, et al. J Intensive Med. 2025 Jan;5(1). PMC11763227, F7
Candidate Homo sapiens genes, from OCR of the figure and alias matching: CYP7A1, CYP8B1, FGF19, FGFR4

Caption: FGF19 working model. Intestine-derived FGF19 enters the liver via the portal vein, and FGF19 possibly binds to β-Klotho and FGFR4 on the membrane of hepatocytes, consequently inhibiting the expression of CYP7A1 and CYP8B1 to suppress the bile acid synthesis. During sepsis or in response to LPS, decreased FGF19 leads to failure in feedback of bile acid synthesis and exportation resulting in bile acids accumulation in hepatocytes, which induces oxidative stress-induced decreased ΔΨm and ROS overproduction. In addition to the role of FGF19 in maintaining bile acid homeostasis, FGF19 can directly resist LPS-induced mitochondrial dysfunction and ROS production via activating the AMPK signaling pathway in hepatocytes.αMCA: α-muricholic acid; ωMCA: ω-muricholic acid; AMPK: AMP-activated protein kinase; BSEP: Bile salt export pump; CYP7A1: Cholesterol 7-α-hydroxylase; CYP8B1: Sterol 12α-hydroxylase; FGF19: Fibroblast growth factor 19; FGFR4: Fibroblast growth factor receptor 4; LPS: Lipopolysaccharide; MRP2: Multidrug resistance-associated protein-2; MRP3: Multidrug resistance-associated protein-3; MRP4: Multidrug resistance-associated protein-4; NTCP: Sodium taurocholate co-transporting polypeptide; OATP4: Organic anion transporting polypeptide-4; p-AMPK: Phosphorylated AMPK; ROS: Reactive oxygen species; TαMCA: Tauro-α-muricholic acid; TβMCA: Tauro-β-muricholic acid; TωMCA: Tauro-ω-muricholic acid; TCA: Taurocholic acid; THDCA: Taurohyodeoxycholic acid; TUDCA: Tauroursodeoxycholic acid; UDCA: Ursodeoxycholic acid
